Reaction: 1-22:6(4Z,7Z,10Z,13Z,16Z,19Z)-2-lysophosphatidylcholine + Triacylglycerol (18:1(9Z)/16:1(9Z)/16:1(9Z)) = Phosphatidylcholine(22:6(4Z,7Z,10Z,13Z,16Z,19Z)/16:1(9Z)) + 1,2-Diacyl-sn-glycerol (1-(9Z)-octadecenoyl,2-(9Z)-hexadecenoyl, 18:1(9Z)/16:1(9Z))
Not balanced or not checked.

The same reaction in each source database:
- BiGG: 1-22:6(4Z,7Z,10Z,13Z,16Z,19Z)-2-lysophosphatidylcholine + Triacylglycerol (18:1(9Z)/16:1(9Z)/16:1(9Z)) = 1,2-Diacyl-sn-glycerol (1-(9Z)-octadecenoyl,2-(9Z)-hexadecenoyl, 18:1(9Z)/16:1(9Z)) + Phosphatidylcholine(22:6(4Z,7Z,10Z,13Z,16Z,19Z)/16:1(9Z))

Names: Phospholipid: diacylglycerol acyltransferase (18:1(9Z)/16:1(9Z)/16:1(9Z))

Source identifiers: BiGG PLDAGAT_OLE_HDE_HDE_PC_7_c
MetaNetX MNXR161810
